KLRB1 (Homo sapiens): relations recorded in Comparative Toxicogenomics Database
This database curates links between chemicals and genes. Its gene-to-gene pairs are inferred by rule, often only because both genes are linked to the same chemical, so the cited papers may not show a direct effect.

KLRB1 has its state changed by ATOX1 [PMID 21429825, 32278528]; ATP7A [PMID 11350187, 14985339, 15467011, 15923132, 21336677, 21429825 and 5 more]; ATP7B [PMID 16549536, 21429825, 24368744, 24522273, 32278528]; CLDN3 [PMID 21429825, 23053666]; CLDN4 [PMID 21429825, 23053666]; MTHFR [PMID 21429825, 24583748]; SCO1 [PMID 21429825, 21563821]; SCO2 [PMID 21429825, 21563821, 23345593]; SELENBP1 [PMID 21429825, 23720494]; SLC31A1 [PMID 21429825, 25594011, 32278528]; SLC31A2 [PMID 21429825, 24522273]; SMIM1 [PMID 21429825, 23720494].
KLRB1 is affected by 17beta-estradiol [PMID 17404688]; Copper; Zinc deficiency [PMID 16979875]; acetylsalicylic acid [PMID 15928584]; amphotericin B [PMID 28534445]; cadmium atom [PMID 33559965]; formaldehyde [PMID 27905399]; lipopolysaccharide [PMID 18192897]; nickel atom [PMID 24768652, 25583101]; progesterone [PMID 17404688].